# ANGPTL5
Organism: Homo sapiens
Identifier: Q86XS5
Protein name: Angiopoietin-related protein 5

Regulation collected from pathway and interaction resources:
- Binding partners, no direction known: LILRB2 [DIP, IntAct; PMID 22660330, 24899623]

Intercellular roles and location: ecm, ligand, secreted